Relations of Homo sapiens PDLIM4 in Comparative Toxicogenomics Database, through Pathway Commons
Gene-to-gene relations here were derived automatically, often by joining two papers through a shared chemical. They need not mean that one gene acts on the other.

PDLIM4 has its expression controlled by NOG [PMID 27188386]; TGFB1 [PMID 30165855].
PDLIM4 is affected by 17beta-estradiol [PMID 30165855]; 3-isobutyl-1-methyl-7H-xanthine [PMID 16997883]; 4-\{[(5,5,8,8-tetramethyl-5,6,7,8-tetrahydronaphthalen-2-yl)carbonyl]amino\}benzoic acid [PMID 16982809]; 5-aza-2'-deoxycytidine [PMID 17634552]; 8-Br-cAMP [PMID 16997883]; FR900359 [PMID 37730182]; Rosiglitazone [PMID 16982809]; Selenium [PMID 19244175]; Vitamin E [PMID 19244175]; acrylamide [PMID 32763439]; benzo[a]pyrene [PMID 22228805, 27901495, 30157460, 32234424]; bisphenol A [PMID 31610501]; cadmium atom [PMID 31082426]; cyclosporin A [PMID 22147139, 25562108]; cytarabine [PMID 17634552]; dexamethasone [PMID 16997883]; dorsomorphin [PMID 27188386]; doxorubicin [PMID 29803840]; entinostat [PMID 27188386]; niclosamide [PMID 36318118]; potassium chromate [PMID 22714537]; sodium arsenite [PMID 29301061]; sunitinib [PMID 31533062]; temozolomide [PMID 31758290]; tert-butyl hydroperoxide [PMID 15336504].
PDLIM4 is affected by thimerosal [PMID 27188386]; trichostatin A [PMID 24935251]; triclosan [PMID 30510588]; valproic acid [PMID 21427059, 23179753, 25979313, 26272509, 27188386, 29154799]; vorinostat [PMID 26272509, 27188386].